Ortholog: leucine-rich repeat flightless-interacting protein
KEGG ortholog K26434
Symbol: LRRFIP

[Functional classification]
* KEGG Orthology (KO) > Brite Hierarchies > Protein families: genetic information processing > Transcription factors
* Transcription factors > Eukaryotic type > Other transcription factors > LRRFIP

[Genes in model organisms]
* Homo sapiens (human): LRRFIP1, LRRFIP2
* Mus musculus (house mouse): Lrrfip1, Lrrfip2
* Drosophila melanogaster (fruit fly): CG8578
* Caenorhabditis elegans (nematode): flap-1
* Rattus norvegicus (rat): Lrrfip2, Lrrfip1
* Danio rerio (zebrafish): lrrfip1b, lrrfip2, lrrfip1a

[References]
* Wilson SA et al. TRIP: a novel double stranded RNA binding protein which interacts with the leucine rich repeat of flightless I. Nucleic Acids Res 26:3460-7 (1998) PMID:9671805
* Fong KS and de Couet HG. Novel proteins interacting with the leucine-rich repeat domain of human flightless-I identified by the yeast two-hybrid system. Genomics 58:146-57 (1999) PMID:10366446
